MNXR205713: reaction in the MetaNetX namespace

Reaction: Alpha-D-Glucose 1,6-bisphosphate [side 1] = Alpha-D-Glucose 1,6-bisphosphate [side 2]
Mass and charge balanced. Transport between compartments.
Compounds:
- Alpha-D-Glucose 1,6-bisphosphate (MNXM1560541; vmhM:M01966), C6H11O12P2, charge -3, SMILES O=P([O-])([O-])OC[C@@H]1O[C@@H](OP(=O)([O-])O)[C@@H](O)[C@H](O)[C@H]1O

The same reaction in each source database:
- VMH HMR_9187: Alpha-D-Glucose 1,6-bisphosphate [cytosol] => Alpha-D-Glucose 1,6-bisphosphate [extracellular]
